A mathematical model

Component Concentrations
  values: C_ext_Na = 140 mM, C_ext_H = 0.0495 mM, C_ext_NH4 = 0.2 mM, C_int_Na = 19.6 mM, C_int_H = 0.001 mM, C_int_NH4 = 0.23 mM
  d(C_ext_Na)/dtime = 10
Component NHE3_Parameters
  values: XTxP0_NHE3_Na = 0.0016 nmol per s per cm2, XTxP0_NHE3_H = 0.00048 nmol per s per cm2, XTxP0_NHE3_NH4 = 0.0016 nmol per s per cm2, K_NHE3_Na = 30 mM, K_NHE3_H = 7.2e-05 mM, K_NHE3_NH4 = 27 mM
Component NHE3
  alpha_ext_Na = C_ext_Na / K_NHE3_Na
  beta_ext_H = C_ext_H / K_NHE3_H
  gamma_ext_NH4 = C_ext_NH4 / K_NHE3_NH4
  alpha_int_Na = C_int_Na / K_NHE3_Na
  beta_int_H = C_int_H / K_NHE3_H
  gamma_int_NH4 = C_int_NH4 / K_NHE3_NH4
  XTxP_NHE3_Na = XTxP0_NHE3_Na * 2 * C_int_H / (C_int_H + 1e-06)
  XTxP_NHE3_H = XTxP0_NHE3_H * 2 * C_int_H / (C_int_H + 1e-06)
  XTxP_NHE3_NH4 = XTxP0_NHE3_NH4 * 2 * C_int_H / (C_int_H + 1e-06)
  sum_NHE3 = (1 + alpha_ext_Na + beta_ext_H + gamma_ext_NH4) * (XTxP_NHE3_Na * alpha_int_Na + XTxP_NHE3_H * beta_int_H + XTxP_NHE3_NH4 * gamma_int_NH4) + (1 + alpha_int_Na + beta_int_H + gamma_int_NH4) * (XTxP_NHE3_Na * alpha_ext_Na + XTxP_NHE3_H * beta_ext_H + XTxP_NHE3_NH4 * gamma_ext_NH4)
  J_NHE3_Na = XTxP_NHE3_Na * XTxP_NHE3_H / sum_NHE3 * (alpha_ext_Na * beta_int_H - alpha_int_Na * beta_ext_H) + XTxP_NHE3_Na * XTxP_NHE3_NH4 / sum_NHE3 * (alpha_ext_Na * gamma_int_NH4 - alpha_int_Na * gamma_ext_NH4)
  J_NHE3_H = XTxP_NHE3_Na * XTxP_NHE3_H / sum_NHE3 * (alpha_int_Na * beta_ext_H - alpha_ext_Na * beta_int_H) + XTxP_NHE3_H * XTxP_NHE3_NH4 / sum_NHE3 * (beta_ext_H * gamma_int_NH4 - beta_int_H * gamma_ext_NH4)
  J_NHE3_NH4 = XTxP_NHE3_Na * XTxP_NHE3_NH4 / sum_NHE3 * (alpha_int_Na * gamma_ext_NH4 - alpha_ext_Na * gamma_int_NH4) + XTxP_NHE3_H * XTxP_NHE3_NH4 / sum_NHE3 * (gamma_ext_NH4 * beta_int_H - beta_ext_H * gamma_int_NH4)

This is A kinetically defined Na+/H+ antiporter within a mathematical model of the rat proximal tubule (CellML model, repository atalagk/CP-openEHR).

Publication: PMID 7658195

This CellML model..........................................
ABSTRACT: The luminal membrane antiporter of the proximal tubule has been represented using the kinetic formulation of E. Heinz (1978. Mechanics and Engergetics of Biological Transport. Springer-Verlag, Berlin) with the assumption of equilibrium binding and 1:1 stoichiometry. Competitive binding and transport of NH+4 is included within this model. Ion affinities and permeation velocities were selected in a least-squares fit to the kinetic parameters determined experimentally in renal membrane vesicles (Aronson, P.S., M.A. Suhm, and J. Nee. 1983. Journal of Biological Chemistry. 258:6767-6771). The modifier role of internal H+ to enhance transport beyond the expected kinetics (Aronson, P.S., J. Nee, and M. A. Suhm. 1982. Nature. 299:161-163) is represented as a velocity effect of H+ binding to a single site. This kinetic formulation of the Na+/H+ antiporter was incorporated within a model of the rat proximal tubule (Weinstein, A. M. 1994. American Journal of Physiology. 267:F237-F248) as a replacement for the representation by linear nonequilibrium thermodynamics (NET). The membrane density of the antiporter was selected to yield agreement with the rate of tubular Na+ reabsorption. Simulation of 0.5 cm of tubule predicts that the activity of the Na+/H+ antiporter is the most important force for active secretion of ammonia. Model calculations of metabolic acid-base disturbances are performed and comparison is made among antiporter representations (kinetic model, kinetic model without internal modifier, and NET formulation). It is found that the ability to sharply turn off Na+/H+ exchange in cellular alkalosis substantially eliminates the cell volume increase associated with high HCO3- conditions. In the tubule model, diminished Na+/H+ exchange in alkalosis blunts the axial decrease in luminal HCO3- and thus diminishes paracellular reabsorption of Cl-. In this way, the kinetics of the Na+/H+ antiporter could act to enhance distal delivery of Na+, Cl-, and HCO3- in acute metabolic alkalosis.
The original paper reference is cited below:
A kinetically defined Na+/H+ antiporter within a mathematical model of the rat proximal tubule, A.M. Weinstein, 1995, The Journal of General Physiology , 105, 617-641. PubMed ID: 7658195